Ammonium transporter (TC 2.A.49)
Organism: Homo sapiens
Source: UniProt family, family

Members (5):
1. RHAG, RHBG, RHCE, RHCG, RHD